Disease: Hodgkin lymphoma
KEGG disease H00007
Category: Cancer

Hodgkin's lymphoma (HL) is one of the most frequent lymphomas in the Western world and often affects young adults. HL is subdivided into classical and nodular lymphocyte-predominant forms. About 95% of cases are classical HL, and 5% are nodular lymphocyte-predominant HL (NLPHL). A characteristic feature of HL is the rareness of the tumor cells, which are called Hodgkin's and Reed/Sternberg (HRS) cells in classical HL and lymphocytic and histiocytic (L&H) cells in NLPHL. These cells represent only about 1% of the cellular infiltrate, while the vast majority of infiltrating cells are T lymphocytes, histiocytes, eosinophilic granulocytes and plasma cells. HRS cells show constitutive activity of both the classical and alternative NF-{kappa}B signalling pathways, which is probably a major pathogenetic mechanism in Hodgkin's lymphoma. The NF-{kappa}B activity in HRS cells is probably mediated by diverse mechanisms: receptor signalling through CD40, RANK, BCMA, and TACI, genomic REL amplification, destructive mutations in IKBA and IKBE. In HL pathogenesis associated with Epstein-Barr virus infection, the activation of NF-{kappa}B is induced by viral latent membrane protein 1 (LMP1).

[Genes]
- NFKBIA (NFKB inhibitor alpha)
- NFKBIE (NFKB inhibitor epsilon)
- REL (amplification) (REL proto-oncogene, NF-kB subunit)
- FAS (Fas cell surface death receptor)
- KLHDC8B (kelch domain containing 8B)

[Pathogens]
- Human herpesvirus 4 (Epstein-Barr virus)

[Pathways]
- Epstein-Barr virus infection (hsa05169)

[Networks]
- TNF signaling (nt06516)
- TLR signaling (nt06517)
- JAK-STAT signaling (nt06518)
- RLR signaling (nt06519)
- Apoptosis (nt06524)
- TCR/BCR signaling (nt06537)

[Drugs]
- Cyclophosphamide
- Chlorambucil
- Carmustine
- Lomustine
- Dacarbazine
- Vinblastine sulfate
- Vincristine sulfate
- Doxorubicin hydrochloride
- Bleomycin sulfate
- Pemigatinib (FGFR1 rearrangement)
- Nivolumab
- Pembrolizumab
- Brentuximab vedotin
- Procarbazine hydrochloride

[Classification]
- Human diseases in ICD-11 classification > 02 Neoplasms > Neoplasms of haematopoietic or lymphoid tissues > 2B30  Hodgkin lymphoma
- Pathway-based classification of diseases > Signal transduction > nt06518  JAK-STAT signaling
- Pathway-based classification of diseases > Signal transduction > nt06516  TNF signaling
- Pathway-based classification of diseases > Cellular processes > nt06524  Apoptosis
- Pathway-based classification of diseases > Immune system > nt06517  TLR signaling
- Pathway-based classification of diseases > Immune system > nt06519  RLR signaling
- Pathway-based classification of diseases > Immune system > nt06537  TCR/BCR signaling

[Cross-references]
- ICD-11: 2B30
- MeSH: D006689
- OMIM: 236000

[References]
- Kuppers R and Hansmann ML. The Hodgkin and Reed/Sternberg cell. Int J Biochem Cell Biol 37:511-7 (2005) PMID:15618006 [NFKBIA, NFKBIE, REL, FAS]
- Kuppers R. Mechanisms of B-cell lymphoma pathogenesis. Nat Rev Cancer 5:251-62 (2005) PMID:15803153 [NFKBIA, NFKBIE, REL, FAS]
- Salipante SJ et al. Mutations in a gene encoding a midbody kelch protein in familial and sporadic classical Hodgkin lymphoma lead to binucleated cells. Proc Natl Acad Sci U S A 106:14920-5 (2009) PMID:19706467 [KLHDC8B]
